Anticoagulant rodenticide inhibition of vitamin K epoxide reductase resulting coagulopathy and hemorrhage
Adverse outcome pathway 187, AOP-Wiki. Short name: VKOR inhibition resulting in coagulopathy
OECD status: Under Development

Events in order:
1. Molecular initiating event: Irreversible inhibition of hepatic VKOR by binding of AR at tyrosine 139, Failure to cycle vitamin K epoxide to vitamin K to form vitamin K hydroquinone [molecular level]
2. Molecular initiating event: Uncoupling of oxidative phosphorylation, Reduced ability to generate ATP [molecular level]
3. Molecular initiating event: Anticoagulant rodenticide interferes with carboxylation of Gla proteins in bone, Impairment of post-translational modification (carboxylation) of osteocalcin [molecular level]
4. Key event: Hemostasis, Depletion from blood of fully functional carboxylated clotting factors [tissue level]
5. Key event: Reduced fitness or even mortality, Acidosis, hypovolemic shock and organ dysfunction [tissue level]
6. Key event: Osteoporosis and vascular calcification, Bone deterioration [individual level]
7. Key event: Under carboxylated clotting factors will not assemble on cell surfaces to form clot, Failure of secondary hemostasis [tissue level]
8. Key event: Failure in gamma-glutamyl carboxylation of  clotting factors II, VII, IX and X, Under carboxylation of clotting factors (e.g., des-gamma-carboxy prothrombin) [molecular level]
9. Key event: Failure in vascular repair mechanisms, Unresolved blood loss (hemorrhage) [organ level]
10. Key event: Blood loss and development of anemia, Impaired oxygen delivery and nutrient delivery to tissue, impaired carbon dioxide and waste product removal [cellular level]
11. Adverse outcome: Impaired recruitment , Population trajectory [population level]

Causal links:
- Hemostasis, Depletion from blood of fully functional carboxylated clotting factors -> Under carboxylated clotting factors will not assemble on cell surfaces to form clot, Failure of secondary hemostasis (adjacent, evidence high, quantitative understanding high)
- Irreversible inhibition of hepatic VKOR by binding of AR at tyrosine 139, Failure to cycle vitamin K epoxide to vitamin K to form vitamin K hydroquinone -> Failure in gamma-glutamyl carboxylation of  clotting factors II, VII, IX and X, Under carboxylation of clotting factors (e.g., des-gamma-carboxy prothrombin) (adjacent, evidence high, quantitative understanding high)
- Under carboxylated clotting factors will not assemble on cell surfaces to form clot, Failure of secondary hemostasis -> Failure in vascular repair mechanisms, Unresolved blood loss (hemorrhage) (adjacent, evidence high, quantitative understanding high)
- Failure in vascular repair mechanisms, Unresolved blood loss (hemorrhage) -> Blood loss and development of anemia, Impaired oxygen delivery and nutrient delivery to tissue, impaired carbon dioxide and waste product removal (adjacent, evidence high, quantitative understanding high)
- Reduced fitness or even mortality, Acidosis, hypovolemic shock and organ dysfunction -> Impaired recruitment , Population trajectory (non-adjacent, evidence low, quantitative understanding low)
- Failure in gamma-glutamyl carboxylation of  clotting factors II, VII, IX and X, Under carboxylation of clotting factors (e.g., des-gamma-carboxy prothrombin) -> Hemostasis, Depletion from blood of fully functional carboxylated clotting factors (non-adjacent, evidence high, quantitative understanding high)
- Blood loss and development of anemia, Impaired oxygen delivery and nutrient delivery to tissue, impaired carbon dioxide and waste product removal -> Reduced fitness or even mortality, Acidosis, hypovolemic shock and organ dysfunction (non-adjacent, evidence moderate, quantitative understanding high)

Prototypical stressors: Warfarin (CAS 81-81-2); coumachlor (CAS 81-82-3); coumatetralyl (CAS 5836-29-3); chlorophacinone (CAS 3691-35-8); diphacinone (CAS 82-66-6); pindone (CAS 83-26-1); 3-[3-(4'-bromo[1,1'-biphenyl]-4-yl)-3-hydroxy-1-phenylpropyl]-4-hydroxy-2-benzopyrone

Taxa (evidence): humans (high), Rodentia spp. (high), birds (moderate), mammals (high)
Life stages: All life stages (high)
Sex: Male, Female

Domain of applicability:
Life Stage Applicability, Taxonomic Applicability, Sex Applicability
Elaborate on the domains of applicability listed in the summary section above. Specifically, provide the literature supporting, or excluding, certain domains. Female rodents are less sensitive to ARs than males Female humans are more sensitive ti ARs than males